MNXR136384: tetra-mycolyl-hexaarabinose-synthesis

Reaction: Tetramycolyl hexaarabinoside (tdm2 + tdm3 + tre) (Mtb) + 2 H2O = alpha,alpha-trehalose + Trehalose dimycolate (alpha mycolate + methoxymycolate) + Trehalose dimycolate (alpha mycolate + ketomycolate)
Not balanced or not checked.
Compounds:
- Tetramycolyl hexaarabinoside (tdm2 + tdm3 + tre) (Mtb) (MNXM13013; biggM:tmha4)
- H2O (WATER; mnx:WATER), H2O, charge 0, SMILES [H]O[H]
- alpha,alpha-trehalose (MNXM1364185; chebi:16551), C12H22O11, charge 0, SMILES OC[C@H]1O[C@H](O[C@H]2O[C@H](CO)[C@@H](O)[C@H](O)[C@H]2O)[C@H](O)[C@@H](O)[C@@H]1O
- Trehalose dimycolate (alpha mycolate + methoxymycolate) (MNXM3107; biggM:tdm4)
- Trehalose dimycolate (alpha mycolate + ketomycolate) (MNXM4123; biggM:tdm3)

The same reaction in each source database:
- ModelSEED rxn10685 (tetra-mycolyl-hexaarabinose-synthesis; TMHAS4; trehalose dimycolate synthesis): TRHL + trehalose dimycolate (alpha mycolate+methoxymycolate) + trehalose dimycolate (alpha mycolate+ketomycolate) = 2 H2O + 2 H+ + tetramycolyl hexaarabinoside (tdm2+tdm3+tre) (Mtb)
